EC 6.3.5.4: asparagine synthase (glutamine-hydrolysing) (BRENDA) (part 5 of 5)
Reaction: ATP + L-aspartate + L-glutamine + H2O = AMP + diphosphate + L-asparagine + L-glutamate

Avila-Ospina, L.; Marmagne, A.; Talbotec, J.; Krupinska, K.; Masclaux-Daubresse, C. The identification of new cytosolic glutamine synthetase and asparagine synthetase genes in barley (Hordeum vulgare L.), and their expression during leaf senescence (2015), J. Exp. Bot., 66, 2013-2026 .
Organisms: Hordeum vulgare, Hordeum vulgare subsp. vulgare
Protein: F2DJ31 (cv. Golden Promise) [Hordeum vulgare]; F2CQ60, F2CWZ7, F2DDF6, Q93XP9 (F2CQ60: cv. Golden Promise; F2CWZ7: cv. Golden Promise; F2DDF6: cv. Golden Promise; Q93XP9: cv. Golden Promise) [Hordeum vulgare subsp. vulgare]
Localisation: cytosol [Hordeum vulgare subsp. vulgare, Hordeum vulgare]
Source tissue: leaf [Hordeum vulgare subsp. vulgare, Hordeum vulgare]; expression of barley HvASN genes during leaf senescence and in response to starvation-induced senescence, monitoring of HvASN expression during developmental and stress-induced senescence, overview. Changes in HvASN transcript levels in plants grown under nitrate-limiting conditions, all the HvASN transcript levels (except HvASN4) decrease with ageing under low-nitrate conditions and increased under high-nitrate conditions [Hordeum vulgare subsp. vulgare, Hordeum vulgare]
Cloning: gene HvASN1, DNA and amino acid sequence determination and analysis, phylogenetic tree, expression analysis [Hordeum vulgare subsp. vulgare]; gene HvASN2, DNA and amino acid sequence determination and analysis, phylogenetic tree, expression analysis [Hordeum vulgare subsp. vulgare]; gene HvASN3, DNA and amino acid sequence determination and analysis, phylogenetic tree, expression analysis [Hordeum vulgare subsp. vulgare]; gene HvASN4, DNA and amino acid sequence determination and analysis, phylogenetic tree, expression analysis [Hordeum vulgare]; gene HvASN5, DNA and amino acid sequence determination and analysis, phylogenetic tree, expression analysis [Hordeum vulgare subsp. vulgare]
Names used: Asparagine synthetase [Hordeum vulgare subsp. vulgare, Hordeum vulgare]; HvASN1 [Hordeum vulgare subsp. vulgare]; HvASN2 [Hordeum vulgare subsp. vulgare]; HvASN3 [Hordeum vulgare subsp. vulgare]; HvASN4 [Hordeum vulgare]; HvASN5 [Hordeum vulgare subsp. vulgare]; MLOC_37219 [Hordeum vulgare subsp. vulgare]; MLOC_44080 [Hordeum vulgare subsp. vulgare]; MLOC_63089 [Hordeum vulgare subsp. vulgare]; MLOC_72774 [Hordeum vulgare]; MLOC_75057 [Hordeum vulgare subsp. vulgare]

Zhang, J.; Fan, J.; Venneti, S.; Cross, J.R.; Takagi, T.; Bhinder, B.; Djaballah, H.; Kanai, M.; Cheng, E.H.; Judkins, A.R.; Pawel, B.; Baggs, J.; Cherry, S.; Rabinowitz, J.D.; Thompson, C.B. Asparagine plays a critical role in regulating cellular adaptation to glutamine depletion (2014), Mol. Cell, 56, 205-218 .
Organisms: Homo sapiens
Natural substrates and products: ATP + L-aspartate + L-glutamine + H2O -> AMP + diphosphate + L-asparagine + L-glutamate
Cofactors: ATP
Metals and ions: Mg2+ (required)
Function: malfunction (knockdown of asparagine synthetase (ASNS) leads to cell death even in the presence of glutamine, which can be reversed by addition of exogenous asparagine. Asparagine plays a critical role in regulating cellular adaptation to glutamine depletion. ASNS knockdown leads to profound apoptosis even in the presence of glutamine. Addition of extracellular asparagine completely restored cell survival and proliferation. Clinically, the expression of ASNS correlates with the progression of disease and poor prognosis of glioma and neuroblastoma patients. In neuroblastoma with unfavourable prognosis, ASNS expression is significantly higher. Asparagine-induced suppression of apoptosis: asparagine addition to glutamine-deprived cells alters the transcriptional response, suppressing the induction of the reported UPR effectors CHOP and XBP1 while maintaining the transcriptional induction of adaptive components of the UPR-response such as ASNS and HERPUD1. At the protein level, exogenous addition of asparagine suppresses CHOP induction without altering ATF4 accumulation or upstream eIF2alpha phosphorylation); physiological function (asparagine synthetase (ASNS) plays an important role during tumor cell accumulation and progression by maintaining cell viability. The enzyme synthesizes asparagine de novo from aspartate and glutamine. Asparagine plays a critical role in regulating cellular adaptation to glutamine depletion. The anti-apoptotic function of glutamine depends on the ability of asparagine synthetase to maintain glutamine-dependent biosynthesis of asparagine. Transcription factor ATF4 induces asparagine synthetase which results in glutamine-dependent asparagine synthesis from aspartate, in turn asparagine accumulation then suppresses GCN2 and reduces ATF4)
Expression: up-regulated (transcription factor ATF4 induces asparagine synthetase which results in glutamine-dependent asparagine synthesis from aspartate, in turn asparagine accumulation then suppresses GCN2 and reduces ATF4)
Source tissue: adrenal cortex; astrocytoma cell; glioma cell; ASNS expression is not detected in normal brain tissue, and the expression is marginal in low-grade pilocytic astrocytoma and diffuse astrocytoma; neuroblastoma cell
Names used: ASNS; Asparagine synthetase

Ohashi, M.; Ishiyama, K.; Kojima, S.; Konishi, N.; Nakano, K.; Kanno, K.; Hayakawa, T.; Yamaya, T. Asparagine synthetase1, but not asparagine synthetase2, is responsible for the biosynthesis of asparagine following the supply of ammonium to rice roots (2015), Plant Cell Physiol., 56, 769-778 .
Organisms: Oryza sativa Japonica Group
Protein: Os03g0291500 (Q10MX3), Os06g0265000 (Q43011) (Os03g0291500 (Q10MX3): cv. Nipponbare; Os06g0265000 (Q43011): cv. Nipponbare)
Function: malfunction (retrotransposon-mediated knockout mutants lacking AS1 show slight stimulation of shoot length and slight reduction in root length at the seedling stage. On the other hand, the mutation causes an approximately 80-90% reduction in free asparagine content in both roots and xylem sap); physiological function (asparagine synthetase1, but not asparagine synthetase2, is responsible for the biosynthesis of asparagine following the supply of ammonium to rice roots); physiological function (asparagine synthetase1, but not asparagine synthetase2, is responsible for the biosynthesis of asparagine following the supply of ammonium to rice roots. AS1 is apparently coupled to the primary assimilation of NH+4 in rice roots)
Expression: down-regulated (OsAS2 mRNA content decreases in roots when NH4+ is supplied)
Source tissue: leaf (OsAS2 mRNA is abundant in leaf blades and sheathes of rice); isozyme OsAS1 mRNA is the major species in rice roots when the seedlings are hydroponically grown for 18 d after germination with water; OsAS1 mRNA is the major species in rice roots when the seedlings are hydroponically grown for 18 d after germination with water; root (OsAS2 mRNA is detectable in the roots, its content decreases when NH+4 is supplied); root (root surface cell-specific expression of OsAS1 gene. OsAS1 is mainly expressed in the roots, with in situ hybridization showing that the corresponding mRNA is specifically accumulated in the three cell layers of the root surface (epidermis, exodermis and sclerenchyma) in an NH4+-dependent manner); seedling
Variants: construction of an OsAS1 knockout mutant by insertion of retrotransposon Tos17
Cloning: gene Os03g0291500, quantitative real-time PCR enzyme expression analysis; gene Os06g0265000, quantitative real-time PCR enzyme expression analysis
Names used: AsnS1; AsnS2; asparagine synthetase1; asparagine synthetase2; Os03g0291500; Os06g0265000; OsAS1; OsAS2

Faria, J.; Loureiro, I.; Santarem, N.; Macedo-Ribeiro, S.; Tavares, J.; Cordeiro-da-Silva, A. Leishmania infantum asparagine synthetase A is dispensable for parasites survival and infectivity (2016), PLoS Negl. Trop. Dis., 10, e0004365 .
Organisms: Leishmania infantum, Leishmania infantum JPCM5
Protein: LINJ_26_0790 (A4I213) [Leishmania infantum, Leishmania infantum JPCM5]
Reaction and mechanism: ATP + L-aspartate + L-glutamine + H2O = AMP + diphosphate + L-asparagine + L-glutamate (the enzyme forms a crucial beta-aspartyl-AMP-Mg2+ intermediate, which then undergoes a nucleophilic attack of ammonia, forming Asn and releasing AMP and diphosphate. Ammonia can be free or glutamine-derived) [Leishmania infantum]
Natural substrates and products: ATP + L-aspartate + L-glutamine + H2O -> AMP + diphosphate + L-asparagine + L-glutamate [Leishmania infantum, Leishmania infantum JPCM5]; ATP + L-aspartate + NH3 -> AMP + diphosphate + L-asparagine [Leishmania infantum, Leishmania infantum JPCM5]
Cofactors: ATP [Leishmania infantum]
KM: steady-state kinetics [Leishmania infantum]; 1.12 mM for NH3 (pH 7.6, 37°C, recombinant enzyme) [Leishmania infantum]; 1.47 mM for ATP (pH 7.6, 37°C, recombinant enzyme) [Leishmania infantum]; 1.71 mM for L-glutamine (pH 7.6, 37°C, recombinant enzyme) [Leishmania infantum]; 6.21 mM for L-aspartate (pH 7.6, 37°C, recombinant enzyme) [Leishmania infantum]
kcat: 4.18 s-1 for NH3 (pH 7.6, 37°C, recombinant enzyme) [Leishmania infantum]; 4.51 s-1 for L-glutamine (pH 7.6, 37°C, recombinant enzyme) [Leishmania infantum]; 7.46 s-1 for ATP (pH 7.6, 37°C, recombinant enzyme) [Leishmania infantum]; 9.19 s-1 for L-aspartate (pH 7.6, 37°C, recombinant enzyme) [Leishmania infantum]
kcat/KM: 1.48 mM-1 s-1 for ATP (pH 7.6, 37°C, recombinant enzyme) [Leishmania infantum]; 2.64 mM-1 s-1 for L-glutamine (pH 7.6, 37°C, recombinant enzyme) [Leishmania infantum]; 2.84 mM-1 s-1 for L-aspartate (pH 7.6, 37°C, recombinant enzyme) [Leishmania infantum]; 6.66 mM-1 s-1 for NH3 (pH 7.6, 37°C, recombinant enzyme) [Leishmania infantum]
Function: malfunction (enzyme AS-A ablation drives parasites auxotrophic to asparagine, but LiAS-A is not detrimental for parasite survival, growth or infectivity. The parasite burden in the spleen and liver of female BALB/c mice is not statistically different in LiASA mutants when compared to the wild-type) [Leishmania infantum]; metabolism (asparagine synthetase (AS) is responsible for the conversion of aspartate into Asn in an ATP-dependent manner, using ammonia or glutamine as a nitrogen source. There are two structurally distinct AS: the strictly ammonia-dependent type A, and the type B, which preferably uses glutamine) [Leishmania infantum]; enzyme structure homology modeling, structure and sequence comparisons of the enzymes from Leishmania infantum and Leishmania major, overview [Leishmania infantum]; physiological function (Leishmania infantum encodes for a functional AS-A enzyme, which uses either ammonia or glutamine as nitrogen donor for asparagine synthesis. LiAS-A is required for promastigotes growth only in asparagine limiting conditions) [Leishmania infantum]
Localisation: cytosol [Leishmania infantum]; enzyme subcellular localisation determination, no localization of the Leishmania infantum enzyme in mitochondria [Leishmania infantum]
Source tissue: promastigote (enzyme expression analysis) [Leishmania infantum]
Variants: generation of a AS-A gene knockout mutant by targeted gene replacement [Leishmania infantum]
Subunits: homodimer (2 * 42000, recombinant enzyme, SDS-PAGE, 2 * 39800, native enzyme, SDS-PAGE) [Leishmania infantum]
Molecular weight: 78800 Da (recombinant enzyme, gel filtration) [Leishmania infantum]
pH optimum: 7.6 (assay at) [Leishmania infantum]
Temperature optimum: 37 °C (assay at) [Leishmania infantum]
Cloning: DNA and amino acid sequence determination and analysis, sequence comparisons, recombinant expression of N-terminally His6-tagged enzyme in Escherichia coli strain BL21(DE3), enzyme expression analysis [Leishmania infantum]
Purification: recombinant N-terminally His6-tagged enzyme from Escherichia coli strain BL21(DE3) by nickel affinity chromatography, gel filtration, and ion exchange chromatography [Leishmania infantum]
Application: drug development (enzyme AS-A is unlikely to be a suitable drug target against Leishmania parasites) [Leishmania infantum]
Names used: AS-A [Leishmania infantum]; Asparagine synthetase [Leishmania infantum]; Asparagine synthetase A [Leishmania infantum]; LiAS-A [Leishmania infantum]; cf. EC 6.3.1.1 [Leishmania infantum]